Organism: Fusarium graminearum PH-1
Core enzymes: NRPS, NRPS-like

Genes, in cluster order
- nrps5 (FGRAMPH1_01T20955; CEF87111.1): nonribosomal peptide synthetase NRPS5
- fgm9 (FGRAMPH1_01T20957; CEF87006.1): short-chain dehydrogenase/reductase FGM9
- nrps9 (FGRAMPH1_01T20959; CEF88261.1): nonribosomal peptide synthetase NRPS9
- fgm1 (FGRAMPH1_01T20961; CEF86137.1): cytochrome P450 monooxygenase FGM1
- fgm2 (FGRAMPH1_01T20963; CEF88824.1): peptidoglycan deacetylase-like protein FGM2
- fgm3 (FGRAMPH1_01T20965; SCB64986.1): aminotransferase FGM3
- fgm4 (FGRAMPH1_01T20967; CEF88559.1): transcription factor FGM4
- fgm5 (FGRAMPH1_01T20969; SCB64987.1): ABC transporter FGM5

References: PMID 30804501, doi:10.1038/s41467-019-08726-9

The cluster makes fusaoctaxin A (FunBGCs FBGC00371).